Type: complex
Organism: Homo sapiens

Targets:
[this complex] down-regulates the activity of DDX58 by binding. PMID 21292167
[this complex] up-regulates the activity of RIPK2 by polyubiquitination at Lys61. PMID 33935757
[this complex] up-regulates the activity of TRAF1 by polyubiquitination. PMID 25996949
[this complex] destabilizes PRKCA by polyubiquitination. PMID 17069764
[this complex] destabilizes PRKCB by polyubiquitination. PMID 17069764
[this complex] destabilizes TRIM25 by polyubiquitination. PMID 21292167
[this complex] destabilizes GLYR1 by ubiquitination at Lys495, Lys338, Lys535, Lys505. PMID 25278611

Regulator: LUBAC
Identifier: SIGNOR-C527
Members: RNF31, RBCK1